The Dihydrazide/Dialdehyde Anion Nanochannel (DDA-NC) Family (TC 1.D.152)
============================================================

Transporter Classification Database family. Class 1: Channels/Pores; subclass 1.D: Non-Ribosomally Synthesized Channels.

The Dihydrazide/Dialdehyde Anion Nanochannel (DDA-NC) Family Anion transmembrane nanochannels constructed from dynamic covalent helices (DCHs) have been developed (Zhang et al. 2021). The dynamic covalent structures can be synthesized by one-pot dynamic covalent reactions and helically self-fold into nanotubes through intramolecular hydrogen bonding and pi-pi interactions. Such helical structures can vertically self-assemble into long nanofibers under pi-pi stacking, and their hollow nanocavities form ion permeation pathways across lipid membranes. Single-channel electrophysiological signals provided solid evidence of DCHs following a channel rather than a carrier mechanism. Owing to the pore-forming capacity of DCHs, nanochannels are able to accelerate the movement of anions across lipid membranes with high transport activity (EC50 =0.08 mol %). Moreover, DCH channels show dehydration energy dependent anion selectivity. Such DCHs can be considered to be general channel scaffolds with economical synthesis and special nanocavities (Zhang et al. 2021).